PHF21A (PHD finger protein 21A)
Signalling relations curated in SPIKE. Organism: Homo sapiens.

Member of: BHC (complex)
Interacts with: LPXN (IP) [PMID 16189514]; HDAC1 (IP) [PMID 16189514]